Kinase: Kdr (kinase insert domain protein receptor)
Species: Mus musculus
Database: PhosphoSitePlus kinase-substrate dataset
Notation: residue and position, then seven residues on each side, with modifiable residues in lower case

Substrates (2):
- Kdr (kinase insert domain protein receptor): Y1212 VCDPKFHyDNTAGIS (in vitro); Y949 RFRQGkDyVGELSVD in PK_Tyr_Ser-Thr (in vitro); Y1052 FGLARDIykDPDyVR in PK_Tyr_Ser-Thr (in vitro)
- Flt4 (FMS-like tyrosine kinase 4): Y1265 LPMTPTTyKASMDNQ (in vivo); Y1230 CHSLAARyyNCVSFP (in vivo); Y1231 HSLAARyyNCVSFPG (in vivo)
